Candidate Homo sapiens genes, from OCR of the figure and alias matching: IRF6, MYD88, NR2C2, TNF, IL1A, IL1B, NFKB1

Caption: The action mechanism of the TLR4/PI3K/Akt/NF-κB signaling pathway in CP rats. “Created with MedPeer (medpeer.cn)”.ID: 1b8940bmv4cqntcpv81698152183
Paper: Exploring the Action Mechanism and Validation of the Key Pathways of Dendrobium officinale Throat-clearing Formula for the Treatment of Chronic Pharyngitis Based on Network Pharmacology. Xi Fang, et al. Comb Chem High Throughput Screen. 2024 Feb 09;27(3). PMC10964081, F11
Pathway figure: Action mechanism of the TLR4/PI3K/Akt/NFKB signaling pathway in CP rats
